MNXR164065: reaction in the MetaNetX namespace

Reaction: H(+) + a flavone-6C-glucoside + H2O = a 3'-(beta-D-glucopyranosyl)-2'-hydroxy-beta-oxodihydrochalcone
Mass and charge balanced.
Compounds:
- H(+) (MNXM1; mnx:PROTON), H, charge 1, SMILES [H+]
- a flavone-6C-glucoside (MNXM743811; metacycM:CPD-20048), C21H13O9*6, charge -1, SMILES [*]C1=C([*])C([*])=C(C2=C([*])C(=O)C3=C(C=C([O-])C([C@@H]4O[C@H](CO)[C@@H](O)[C@H](O)[C@H]4O)=C3O)O2)C([*])=C1[*]
- H2O (WATER; mnx:WATER), H2O, charge 0, SMILES [H]O[H]
- a 3'-(beta-D-glucopyranosyl)-2'-hydroxy-beta-oxodihydrochalcone (MNXM743751; metacycM:3-C-gluc-tautomer-2-hydroxyflavanones), C21H16O10*6, charge 0, SMILES [*]C1=C([*])C([*])=C(C(=O)C([*])C(=O)C2=C(O)C([C@@H]3O[C@H](CO)[C@@H](O)[C@H](O)[C@H]3O)=C(O)C=C2O)C([*])=C1[*]
EC numbers: 4.2.1.M14

The same reaction in each source database:
- MetaCyc RXN-18754: a 3'-(beta-D-glucopyranosyl)-2'-hydroxy-beta-oxodihydrochalcone => a flavone-6C-glucoside + H2O + H+
